On the Common Journey of Neural Cells through Ischemic Brain Injury and Alzheimer’s Disease
On the Common Journey of Neural Cells through Ischemic Brain Injury and Alzheimer’s Disease. Jan Kriska, et al. Int J Mol Sci. 2021 Sep;22(18):9689. PMC8472292, F2

Participation of Wnt signaling in ischemic brain injury and Alzheimer’s disease. The scheme depicts three Wnt signaling pathways: two non-canonical branches, the planar cell polarity (Wnt/PCP) pathway and the Wnt/calcium (Ca2+) pathway, and the canonical, Wnt/β-catenin pathway. Wnt signaling is implicated in several processes associated with brain ischemia (indicated by blue outlines of the proteins) and Alzheimer’s disease (indicated by red outlines of the proteins). For more information, please refer to the main text. Abbreviations: Aβ, amyloid β; APC, adenomatous polyposis coli; APP, amyloid precursor protein; AXIN, axis inhibition; BACE, β-site APP-cleaving enzyme 1; BCL, B-cell lymphoma; C-JUN, transcription factor C-JUN; CaMKII, Ca2+/calmodulin-dependent protein kinase II; CDC42, GTPase CDC42; CK1, casein kinase 1; DAAM1, DVL-associated activator of morphogenesis 1; DAG, diacylglycerol; DKK1, dickkopf 1; DVL, disheveled; FZD, frizzled receptor; GSK3β, glycogen synthase kinase 3β; IP3, inositol trisphosphate; JNK, c-Jun N-terminal kinase; LRP, low-density lipoprotein receptor-related protein receptor; NFAT, nuclear factor of activated T-cells; NLK, nemo-like kinase; P, phosphorylation; PIP2, phosphatidylinositol 4,5-bisphosphate; PKC, protein kinase C; PLC, phospholipase C; RAC1, Rac family small GTPase 1; RhoA, small GTPase Ras homolog family member A; ROCK, Rho-associated kinase; ROR/RYK, tyrosine kinase receptors RYK/ROR; sFRP, secreted frizzled-related protein; TCF/LEF, transcription factors T-cell factor/lymphoid enhancer-binding factor; Wnt, Wnt protein/ligand.

Text mining of the figure suggests these Homo sapiens genes: RHOA, RYK, NLK, CDC42, DKK1, CTNNB1, APC
Text mining of the figure suggests these Mus musculus genes: Rhoa, pcp, Ryk, Nlk, Cdc42, Dkk1, Ctnnb1, Apc
